# PDGFRB
Organism: Homo sapiens
Identifier: P09619
Protein name: Platelet-derived growth factor receptor beta

Regulation collected from pathway and interaction resources:
1. PDGFRB (Platelet-derived growth factor receptor beta) activates PDGFRB [HINT, HPRD, HPRD-phos, Kinexus, Lit-BM-17, PhosphoSite, SIGNOR, dbPTM, iPTMnet, phosphoELM; PMID 11046132, 15889147, 22619173, 9815748, 10391677, 12062403, 7935391, 10821867, 8195171, 8617789, 8940081, 9207175, 14966296, 1691440, 2479827, 2550144, 7876130, 8290276, 9394017, 9642269, 98055834, 18505839, 7523122, 10585294, 10642538, 10683371, 10744745, 11864611, 11896619, 12149261, 12177062, 1314164, 1330535, 1375321, 1396585, 16569213, 16879713, 17403678, 7545675, 7678051, 7774014, 9452499, 9673410, 15902258, 1709159, 7685273]
2. PTPN11 (Tyrosine-protein phosphatase non-receptor type 11) inhibits PDGFRB [BioGRID, DEPOD, HINT, HPRD, IntAct, Kinexus, Lit-BM-17, REACH, SIGNOR, SPIKE, Wang; PMID 7691811, 7545675, 11266449, 12614164, 23922991, 7530043, 7688466, 8119896, 8538796, 12681492, 8041791, 23397142, 8183548, 14966296, 7876130, 8290276, 30150707, 16189514]
3. PDGFB (Platelet-derived growth factor subunit B) activates PDGFRB [CellCall, CellChatDB, CellPhoneDB, CellTalkDB, DIP, DLRP, Fantom5, HINT, HPMR, HPRD, ICELLNET, IntAct, KEGG-MEDICUS, Lit-BM-17, Ramilowski2015, SIGNOR, SPIKE, STRING, Sparser, UniProt, Wang, connectomeDB2020, iTALK; PMID 15207812, 2850496, 28267575, 11297552, 20534510, 10806482, 17981115, 20577048, 7679113, 11903042, 15207811, 9739761, 119, 30150707, 11331882, 16189514]
4. PRKCD (Protein kinase C delta type) inhibits PDGFRB [ACSN; PMID 11313945, 11447289, 11940581, 12040186, 12845332, 14585353, 15567848, 16488589, 17496910, 19568798, 19615955, 21386996, 6321473, 8321321]
5. PDGFRA (Platelet-derived growth factor receptor alpha) activates PDGFRB [BioGRID, HINT, HPRD, IntAct, Lit-BM-17, NetworKIN, PhosphoPoint, PhosphoSite, SPIKE, Wang, phosphoELM; PMID 2542288, 11331882, 33961781, 1847074, 2161888, 7523122, 10821867, 17570479, 2550144, 8195171, 16189514]
6. FYN (Tyrosine-protein kinase Fyn) activates PDGFRB [ELM, HINT, HPRD, IntAct, NetworKIN, PhosphoPoint, SPIKE, Wang; PMID 12706723, 7685273, 7687537, 7730365, 1661130, 7520528, 1696179, 9425276, 17570479, 16713569]
7. PTPN1 (Tyrosine-protein phosphatase non-receptor type 1) inhibits PDGFRB [DEPOD, DOMINO, HINT, HPRD, HPRD-phos, IntAct, Kinexus, NCI-PID, SIGNOR, SPIKE, Wang; PMID 7545675, 7693671, 9355745, 12614164, 19167335, 14966296, 7876130, 8290276, 12424235, 18567737]
8. PDGFD (Platelet-derived growth factor D) activates PDGFRB [CellCall, CellChatDB, CellPhoneDB, CellTalkDB, EMBRACE, Fantom5, HPMR, HPRD, ICELLNET, Ramilowski2015, STRING, SignaLink3, Wang, connectomeDB2020, iTALK; PMID 1520781114514730, 15207812, 15207811, 28267575, 14514732, 11331881, 15, 21098708, 23331499]
9. PTEN (Phosphatidylinositol 3,4,5-trisphosphate 3-phosphatase and dual-specificity protein phosphatase PTEN) acts on PDGFRB [ACSN, DEPOD, DOMINO, HINT, IntAct, Lit-BM-17, SPIKE, Wang; PMID 10648629, 12040186, 15584861, 16288286, 17218262, 14718524, 16456542, 24012959, 25241761]
10. SRC (Proto-oncogene tyrosine-protein kinase Src) activates PDGFRB [BioGRID, ELM, HINT, HPRD, Li2012, REACH, SPIKE, Wang; PMID 18315570, 12706723, 7685273, 7687537, 7730365, 7678051, 2173144, 19275932, 16189514]
11. PTPRJ (Receptor-type tyrosine-protein phosphatase eta) inhibits PDGFRB [DEPOD, HINT, HPRD, HPRD-phos, IntAct, Kinexus, NCI-PID, SIGNOR, Wang; PMID 10821867, 12062403, 19167335, 10391677, 14966296, 1691440, 7876130, 8940081]
12. NCK1 (SH2/SH3 adapter protein NCK1) acts on PDGFRB [ELM, HPRD, REACH, SPIKE, Wang; PMID 16636066, 9362449, 30150707, 16189514]
13. PDGFC (Platelet-derived growth factor C) activates PDGFRB [Baccin2019, CellCall, CellTalkDB, EMBRACE, Fantom5, STRING, SignaLink3, Wang, connectomeDB2020, iTALK; PMID 19795151, 32196115, 11297552, 23331499]
14. YES1 (Tyrosine-protein kinase Yes) activates PDGFRB [ELM, HPRD, Wang; PMID 12706723, 7685273, 7687537, 7730365]
15. ABL1 (Tyrosine-protein kinase ABL1) activates (majority of sources) or inhibits PDGFRB [HPRD, NCI-PID, PhosphoSite, REACH, SIGNOR, SPIKE, Wang, iPTMnet; PMID 19275932, 14993293, 20841568]
16. ACP1 (Low molecular weight phosphotyrosine protein phosphatase) inhibits PDGFRB [DEPOD, Kinexus, SIGNOR; PMID 12149261, 1691440, 7876130]
17. CAV1 (Caveolin-1) activates PDGFRB [Cellinker, SignaLink3; PMID 11168929, 10066366, 23331499]
18. CBL (E3 ubiquitin-protein ligase CBL) inhibits PDGFRB [ACSN, HPRD, SIGNOR, Wang; PMID 10514377, 17635922, 10347229]
19. PDGFA (Platelet-derived growth factor subunit A) activates PDGFRB [Baccin2019, CellCall, CellChatDB, CellTalkDB, Cellinker, Cui2007, EMBRACE, Fantom5, KEGG-MEDICUS, Kirouac2010, Lit-BM-17, Reactome, STRING, UniProt, Wang, iTALK; PMID 15207812, 25737405, 7679113]
20. PTPN12 (Tyrosine-protein phosphatase non-receptor type 12) acts on PDGFRB [HINT, IntAct, Lit-BM-17, Reactome; PMID 21376233, 12614164, 19167335]
21. PTPN2 (Tyrosine-protein phosphatase non-receptor type 2) inhibits (majority of sources) or activates PDGFRB [DEPOD, HPRD, HPRD-phos, NCI-PID, SIGNOR, Wang; PMID 14966296, 15588985, 16971512]
22. EGFR (Epidermal growth factor receptor) acts on PDGFRB [BioGRID, HPRD, PhosphoPoint, SPIKE; PMID 9506992, 16713569]
23. JAK1 (Tyrosine-protein kinase JAK1) acts on PDGFRB [HPRD, PhosphoPoint; PMID 8657151, 9484840]
24. JAK2 (Tyrosine-protein kinase JAK2) acts on PDGFRB [HPRD, PhosphoPoint; PMID 8657151, 9484840]
25. KRTAP4-12 (Keratin-associated protein 4-12) acts on PDGFRB [Cellinker, Fantom5, HPRD, Ramilowski2015, SPIKE, iTALK; PMID 16189514, 16713569]
26. PDAP1 (28 kDa heat- and acid-stable phosphoprotein) acts on PDGFRB [CellTalkDB, Cellinker, EMBRACE, Fantom5, HPRD, Ramilowski2015, SPIKE, iTALK; PMID 11331882, 16189514]
27. PRKG2 (cGMP-dependent protein kinase 2) inhibits PDGFRB [PhosphoSite, SIGNOR; PMID 29935031, 35066967]
28. PTK2 (Focal adhesion kinase 1) acts on PDGFRB [HPRD, PhosphoPoint, SPIKE; PMID 10806474, 16713569]
29. ABL2 (Tyrosine-protein kinase ABL2) activates or inhibits PDGFRB [PhosphoSite, SIGNOR, SPIKE, iPTMnet; PMID 19275932]
30. DUSP3 (Dual specificity protein phosphatase 3) acts on PDGFRB [DEPOD; PMID 1281549]
31. EFNA4 (Ephrin-A4) acts on PDGFRB [CellCall, Cellinker; PMID 32116646]
32. EIF2AK2 (Interferon-induced, double-stranded RNA-activated protein kinase) acts on PDGFRB [HPRD, PhosphoPoint; PMID 11350938]
33. FCGR2A (Low affinity immunoglobulin gamma Fc region receptor II-a) acts on PDGFRB [Cellinker, Wojtowicz2020; PMID 32822567]
34. GRK2 (G protein-coupled receptor kinase 2) inhibits PDGFRB [Kinexus, PhosphoPoint, PhosphoSite, SIGNOR, phosphoELM; PMID 15271984]
35. KIT (Mast/stem cell growth factor receptor Kit) acts on PDGFRB [HPRD, NetworKIN, PhosphoSite, phosphoELM; PMID 17570479]
36. LYN (Tyrosine-protein kinase Lyn) activates PDGFRB [NetworKIN, Wang; PMID 17570479]
37. MFGE8 (Lactadherin) acts on PDGFRB [CellTalkDB, Cellinker, EMBRACE, Fantom5, Ramilowski2015, connectomeDB2020, iTALK, talklr; PMID 21868707]
38. NFYA+NFYB+NFYC complex activates PDGFRB [SPIKE; PMID 11282029]
39. NRP1 (Neuropilin-1) acts on PDGFRB [Cellinker; PMID 25744030]
40. PTPRG (Receptor-type tyrosine-protein phosphatase gamma) inhibits PDGFRB [SIGNOR; PMID 25624455]
41. SH2B3 (SH2B adapter protein 3) acts on PDGFRB [Cellinker; PMID 21310211]
42. Signalling regulators without a cited paper, each activates PDGFRB: BLK, EGF, FGF1, FGF10, FGF11, FGF12, FGF13, FGF14, FGF16, FGF17, FGF18, FGF19, FGF2, FGF20, FGF21, FGF22, FGF23, FGF3, FGF4, FGF5, FGF6, FGF7, FGF8, FGF9, FGR, HCK, HGF, IGF1, INS, LCK, PGF, PLEKHO2, TGFA, VEGFB, VEGFC, VEGFD [Wang]; VEGFA [CellCall, Wang]
43. Signalling regulators without a cited paper, each acts on PDGFRB: CSF1R, FLT3 [HPRD, PhosphoSite, phosphoELM]; EPHB1 [PhosphoPoint]
44. Signalling regulators without a cited paper, each inhibits PDGFRB: MAX, MYC, NFYA, NFYB, NFYC, RAC1, TP53 [Wang]
45. TP53 (Cellular tumor antigen p53) induces transcription of PDGFRB [DoRothEA-A, ExTRI, HTRI, HTRIdb, PAZAR, ReMap, TRRUST, DoRothEA confidence A; PMID 18697203, 19763735, 19952113]
46. MYC (Myc proto-oncogene protein) represses transcription of PDGFRB [ENCODE-distal, ExTRI, NTNU.Curated; PMID 15226411, 18697203]
47. MYCN (N-myc proto-oncogene protein) induces transcription of PDGFRB [HTRI, HTRIdb, ReMap, DoRothEA confidence B; PMID 16093321]
48. PBX1 (Pre-B-cell leukemia transcription factor 1) represses transcription of PDGFRB [Pavlidis2021; PMID 26138478]
49. ZNF24 (Zinc finger protein 24) represses transcription of PDGFRB [ExTRI, NTNU.Curated, TRRUST, DoRothEA confidence D; PMID 20510677]
50. Transcription factors without a cited paper, each regulates transcription of PDGFRB: SPI1 [ENCODE-distal, PAZAR, RegNetwork, TRED, DoRothEA confidence A]
51. hsa-miR-34a targets the mRNA of PDGFRB [miRTarBase, ncRDeathDB; PMID 23805317, 24837198, 26324236]
52. hsa-miR-29b targets the mRNA of PDGFRB [miRTarBase; PMID 22745231, 23354167]
53. hsa-miR-29a-3p targets the mRNA of PDGFRB [miRTarBase; PMID 22745231]
54. hsa-miR-29c targets the mRNA of PDGFRB [miRTarBase; PMID 22745231]
55. hsa-miR-30b-5p targets the mRNA of PDGFRB [miRTarBase; PMID 23893664]
56. hsa-miR-34a* targets the mRNA of PDGFRB [ncRDeathDB; PMID 23805317]
57. hsa-miR-34c-3p targets the mRNA of PDGFRB [ncRDeathDB; PMID 23805317]
58. hsa-miR-34c-5p targets the mRNA of PDGFRB [miRTarBase, ncRDeathDB; PMID 23805317]
59. hsa-miR-767-5p targets the mRNA of PDGFRB [miRTarBase; PMID 22745231]
60. hsa-miR-9 targets the mRNA of PDGFRB [miRTarBase; PMID 26896308]
61. 135461425 inhibits PDGFRB [SIGNOR; PMID 22037378]
62. 73755145 inhibits PDGFRB [SIGNOR; PMID 22037378]
63. Small molecules without a cited paper, each acts on PDGFRB: 10113978, 11167602, 216239, 24826799, 3062316, 3081361, 3385, 5291, 5329102, 60838, 644241, 6450551, 71584930, 9823820, 9829523 [CancerDrugsDB]
64. Phosphorylation at Ser254 by PRKG2 [SIGNOR; PMID 35066967]
65. Phosphorylation at Tyr562 by PDGFRB [KEA, PhosphoSite, phosphoELM; PMID 10821867]; PTPRJ [KEA; PMID 10821867]
66. Dephosphorylation at Tyr579 by PTPN2 [HPRD; PMID 14966296, 15588985]
67. Phosphorylation at Tyr579 by PDGFRB [HPRD, KEA, PhosphoSite, SIGNOR, phosphoELM; PMID 8195171, 9642269]
68. Phosphorylation at Tyr581 by PDGFRB [HPRD, KEA, PhosphoSite, SIGNOR, phosphoELM; PMID 8617789, 9642269]
69. Phosphorylation at Tyr686 by ABL1 [NCI-PID, PhosphoSite, REACH, SIGNOR; PMID 19275932]; ABL2 [PhosphoSite, SIGNOR; PMID 19275932]
70. Phosphorylation at Ser712 by PRKG2 [PhosphoSite, SIGNOR; PMID 29935031]
71. Dephosphorylation at Tyr716 by PTPN1 [SIGNOR; PMID 18567737]; PTPRG [SIGNOR; PMID 25624455]
72. Phosphorylation at Tyr716 by PDGFRB [HPRD, KEA, Li2012, PhosphoSite, SIGNOR, phosphoELM; PMID 7935391, 8940081]; PTPN1 [NCI-PID, SIGNOR; PMID 12424235, 18567737]; PTPRG [SIGNOR; PMID 25624455]
73. Dephosphorylation at Tyr740 by PTPN1 [DEPOD, SIGNOR; PMID 7545675, 7693671, 9355745]; PTPN11 [DEPOD, SIGNOR; PMID 7545675]
74. Phosphorylation at Tyr740 by PTPN1 [KEA, NCI-PID, SIGNOR; PMID 8290276, 12424235, 7545675]; PDGFRB [HPRD, KEA, Li2012, PhosphoSite, SIGNOR, phosphoELM; PMID 8195171, 8290276]; PTPN11 [KEA, SIGNOR; PMID 8290276, 7545675]
75. Dephosphorylation at Tyr751 by PTPN1 [DEPOD, SIGNOR; PMID 7545675, 7693671, 9355745, 18567737]; PTPN2 [HPRD; PMID 14966296, 15588985]; PTPRJ [DEPOD, HPRD; PMID 10821867, 12062403]; PTPN11 [DEPOD, SIGNOR; PMID 7545675]
76. Phosphorylation at Tyr751 by PTPN1 [KEA, NCI-PID, SIGNOR; PMID 7876130, 12424235, 18567737, 7545675]; PDGFRB [HPRD, KEA, Li2012, PhosphoSite, SIGNOR, phosphoELM; PMID 7876130, 8195171, 2550144]; PTPN11 [KEA, SIGNOR; PMID 7876130, 7545675]; PTPRJ [KEA, NCI-PID; PMID 7876130, 10821867]; PDGFRA [HPRD, KEA, PhosphoSite, phosphoELM; PMID 8195171]; CSF1R [HPRD, PhosphoSite, phosphoELM]; FLT3 [HPRD, PhosphoSite, phosphoELM]; KIT [HPRD, PhosphoSite, phosphoELM]
77. Phosphorylation at Tyr763 by PDGFRB [HPRD, KEA, PhosphoSite, SIGNOR, phosphoELM; PMID 10391677, 10821867]; PTPRJ [KEA, NCI-PID; PMID 10391677, 10821867]
78. Dephosphorylation at Tyr771 by PTPN1 [DEPOD, HPRD, SIGNOR; PMID 7545675, 7693671, 9355745, 18567737]; PTPN2 [DEPOD, HPRD, SIGNOR; PMID 14966296, 15588985]; PTPN11 [DEPOD, SIGNOR; PMID 7545675]
79. Phosphorylation at Tyr771 by PTPN1 [KEA, NCI-PID, SIGNOR; PMID 14966296, 12424235, 18567737, 7545675]; PDGFRB [HPRD, KEA, Li2012, PhosphoSite, SIGNOR, phosphoELM; PMID 14966296, 8195171, 1314164]; PTPN11 [KEA, SIGNOR; PMID 14966296, 7545675]; PTPN2 [NCI-PID, SIGNOR; PMID 14966296, 16971512]; PTPRJ [KEA, NCI-PID; PMID 14966296, 10821867]
80. Phosphorylation at Tyr775 by PTPRJ [KEA, NCI-PID; PMID 8940081, 10821867]; PDGFRB [HPRD, KEA, Li2012, PhosphoSite, SIGNOR, phosphoELM; PMID 8940081]
81. Phosphorylation at Tyr778 by PDGFRB [KEA, PhosphoSite, phosphoELM; PMID 10821867, 9394017, 98055834]
82. Dephosphorylation at Tyr857 by ACP1 [DEPOD, SIGNOR; PMID 12149261]
83. Phosphorylation at Tyr857 by PDGFRB [BEL-Large-Corpus, HPRD, KEA, PhosphoSite, SIGNOR, phosphoELM; PMID 10821867, 1691440, 2550144, 15212693]; ACP1 [KEA, SIGNOR; PMID 1691440, 12149261]; PDGFRA [HPRD, KEA, PhosphoSite, phosphoELM; PMID 10821867, 2550144]; PTPRJ [KEA; PMID 1691440]; CSF1R [HPRD, PhosphoSite, phosphoELM]; FLT3 [HPRD, PhosphoSite, phosphoELM]; KIT [HPRD, PhosphoSite, phosphoELM]
84. Phosphorylation at Tyr934 by ABL1 [HPRD, NCI-PID, PhosphoSite, REACH, SIGNOR; PMID 19275932]
85. Phosphorylation at Tyr970 by ABL1 [NCI-PID, PhosphoSite, REACH, SIGNOR; PMID 19275932]
86. Dephosphorylation at Tyr1009 by PTPN1 [DEPOD, SIGNOR; PMID 7545675, 7693671, 9355745, 18567737]
87. Phosphorylation at Tyr1009 by PTPN1 [NCI-PID, SIGNOR; PMID 12424235, 18567737, 7545675]; PDGFRB [HPRD, KEA, Li2012, PhosphoSite, SIGNOR, phosphoELM; PMID 8195171, 1396585]
88. Dephosphorylation at Tyr1021 by PTPN1 [DEPOD, SIGNOR; PMID 7545675, 7693671, 9355745, 18567737]; PTPN2 [DEPOD, HPRD, SIGNOR; PMID 14966296, 15588985]; PTPRJ [DEPOD, SIGNOR; PMID 10821867, 12062403]
89. Phosphorylation at Tyr1021 by PTPN1 [KEA, NCI-PID, SIGNOR; PMID 7876130, 12424235, 18567737, 7545675]; PDGFRB [HPRD, KEA, PhosphoSite, SIGNOR, phosphoELM; PMID 12062403, 7876130, 1396585]; PTPRJ [KEA, NCI-PID, SIGNOR; PMID 7876130, 10821867, 12062403]; PTPN2 [NCI-PID, SIGNOR; PMID 14966296, 16971512]; ACP1 [KEA; PMID 7876130]
90. Phosphorylation at Ser1104 by GRK2 [KEA, PhosphoSite, phosphoELM; PMID 15271984]
91. Binding partners, no direction known: KLHL12 [HuRI, IntAct; PMID 25416956, 32296183]; NHERF2 [DOMINO, SPIKE, Wang; PMID 16456542]

Intercellular roles and location: adhesion, cell adhesion, cell surface, extracellular, intracellular, matrix adhesion, plasma membrane, plasma membrane transmembrane, receptor, transmembrane, transmembrane predicted
NetPath pathways: Epidermal growth factor receptor (EGFR)
SignaLink pathways: Receptor tyrosine kinase